MNXR162652: reaction in the MetaNetX namespace

Reaction: 2-aminoprop-2-enoate + H2O = L-serine
Not balanced or not checked.
Compounds:
- 2-aminoprop-2-enoate (MNXM1092484; biggM:a2m2prpnte)
- H2O (WATER; mnx:WATER), H2O, charge 0, SMILES [H]O[H]
- L-serine (MNXM737787; chebi:33384), C3H7NO3, charge 0, SMILES [NH3+][C@@H](CO)C(=O)[O-]

The same reaction in each source database:
- BiGG SERDA: H+ + H2O H2O + 2-aminoprop-2-enoate = L-Serine
